Pathway: CTP biosynthesis via de novo pathway
Organism: Trichormus variabilis (strain ATCC 29413 / PCC 7937) (Anabaena variabilis)

Class: Pyrimidine metabolism

Sub-pathway: UDP from UMP (UMPK route)
Step 1 of 1: Uridylate kinase, gene pyrH (Ava_0628), UniProt Q3MFI4, EC 2.7.4.22
  UMP + ATP = UDP + ADP [RHEA:24400]
  Regulation: Allosterically activated by GTP. Inhibited by UTP.
  Location: Cytoplasm
  Function: Catalyzes the reversible phosphorylation of UMP to UDP.
  Evidence for the pathway: by sequence model

Sub-pathway: CTP from UDP
Step 2 of 2: CTP synthase, gene pyrG (Ava_2267), UniProt Q3MAV1, EC 6.3.4.2
  UTP + L-glutamine + ATP + H2O = CTP + L-glutamate + ADP + phosphate + 2 H(+) [RHEA:26426]
  L-glutamine + H2O = L-glutamate + NH4(+) [RHEA:15889]
  UTP + NH4(+) + ATP = CTP + ADP + phosphate + 2 H(+) [RHEA:16597]
  Regulation: Allosterically activated by GTP, when glutamine is the substrate; GTP has no effect on the reaction when ammonia is the substrate. The allosteric effector GTP functions by stabilizing the protein conformation that binds the tetrahedral intermediate(s) formed during glutamine hydrolysis. Inhibited by the product CTP, via allosteric rather than competitive inhibition.
  Evidence for the pathway: by sequence model
